Pyrimidinones
Cavia porcellus, Comparative Toxicogenomics Database, MeSH D011744

Interactions in context:
- Pyrimidinones analog binds to and results in decreased activity of HRH1 protein (PMID 17252940)
